MTOR signalling (SBML model, repository PriceLab/kg-reactome) (part 2 of 2)

Target of rapamycin (mTOR) is a highly-conserved serine/threonine kinase that regulates cell growth and division in response to energy levels, growth signals, and nutrients (Zoncu et al. 2011). Control of mTOR activity is critical for the cell since its dysregulation leads to cancer, metabolic disease, and diabetes (Laplante and Sabatini 2012). In cells, mTOR exists as two structurally distinct complexes termed mTOR complex 1 (mTORC1) and mTOR complex 2 (mTORC2), each one with specificity for different sets of effectors. mTORC1 couples energy and nutrient abundance to cell growth and proliferation by balancing anabolic (protein synthesis and nutrient storage) and catabolic (autophagy and utilization of energy stores) processes.

6. Phosphorylation of Ribosomal protein S6 by activated S6K1: RPS6 [cytosol] + 5 ATP [cytosol] => p-5S-RPS6 [cytosol] + 5 ADP [cytosol]
   catalyst: p-S371,T389-RPS6KB1 [cytosol]
   EC 2.7.11
   Once phosphorylated, S6K1-P phosphorylates and activates ribosomal protein S6 (rpS6), which in turn selectively increases the translation of 5'-TOP mRNAs. These mRNAs encode exclusively for components of the translation machinery (PMID 15809305).
7. Phosphorylation and inactivation of eEF2K by activated S6K1: ATP [cytosol] + EEF2K [cytosol] => ADP [cytosol] + p-S366-EEF2K [cytosol]
   catalyst: p-S371,T389-RPS6KB1 [cytosol]
   EC 2.7.11
   Phosphorylation of eEF2 kinase by S6K1-P results in decreased activity of this kinase. eEF2 kinase normally phosphorylates and deactivates eEF2, preventing its binding to the ribosome.
8. Phosphorylation of 4E-BP1 by activated mTORC1: 2 ATP [cytosol] + eIF4E:4E-BP [cytosol] => 2 ADP [cytosol] + eIF4E:4E-BP1-P [cytosol]
   catalyst: Active mTORC1 complex [lysosomal membrane]
   stimulator: mTORC1:p-T246-AKT1S1:YWHAB [lysosomal membrane]
   inhibitors: FKBP1A:sirolimus [cytosol], mTORC1:RHEB:GTP:AKT1S1 [lysosomal membrane]
   EC 2.7.11
   Raptor recruits mTOR to non-phosphorylated 4E-BP1 bound to eIF4E and positively modulates phosphorylation of 4E-BP1 by mTOR. 4E-BP1 is further phosphorylated on multiple sites by other unknown kinases, also contributing to the dissociation of 4E-BP1 from eIF4E. Thus mTORC1 relieves the inhibitory effect of 4E-BP1 on eIF4E dependent translation initiation (Inoki et al. 2005, Gingras et al. 1999, 2001).
9. Dissociation of phosphorylated 4EBP1 from eIF4E: eIF4E:4E-BP1-P [cytosol] => p-T37,T46-EIF4EBP1 [cytosol] + EIF4E [cytosol]
   Phosphorylated EIF4BP1 dissociates from EIF4E.
10. SLC38A9 binds Ragulator:Rag dimers: SLC38A9 [lysosomal membrane] + Ragulator:RagA,B:GTP:RagC,D:GDP [lysosomal membrane] => Ragulator:RagA,B:GTP:RagC,D:GDP:SLC38A9 [lysosomal membrane]
   The sodium-coupled neutral amino acid transporter 9 (SLC38A9 aka URLC11) is a lysosomal membrane protein mediating the transport of amino acids. It is proposed SLC38A9 acts as an amino acid sensor of the Ragulator and Rag GTPases complexes which are involved in the activation of mTORC1. The serine/threonine kinase mTORC1 regulates cellular homeostasis in response to many stimuli, such as nutrient status (for example via the transport of amino acids by SLC38A9) and energy level. SLC38A9 has been established to be an integral part of the Ragulator:Rag GTPase complex (Rebsamen et al. 2015, Wang et al. 2015, Jung et al. 2015).
11. Formation of Ragulator complex: LAMTOR4 [lysosomal membrane] + LAMTOR3 [lysosomal membrane] + LAMTOR2 [lysosomal membrane] + LAMTOR1 [lysosomal membrane] + LAMTOR5 [lysosomal membrane] => Ragulator [lysosomal membrane]
   A complex of LAMTOR1 to 5, known as Ragulator, interacts with Rag GTPases recruiting them to lysosomes, an essential step in mTORC1 activation (Sancak et al. 2010). LAMTOR1 is probably myristoylated and/or palmitoylated to enhance its assocation with the lysosomal surface, acting as a platform for the other members of the compex. Lamtor1 (Nada et al. 2009) and Lamtor2 (Teis et al. 2006) knockout mice exhibit severe growth retardation, severe defects in intracellular organelle organization and embryonic lethality. Partial reduction of LAMTOR2 in humans leads to reduced height (Bohn et al. 2007).
12. Ragulator:Rag dimers:SLC38A9 bind mTORC1: mTORC1 [cytosol] + Ragulator:RagA,B:GTP:RagC,D:GDP:SLC38A9 [lysosomal membrane] => mTORC1:Ragulator:RagA,B:GTP:RagC,D:GDP:SLC38A9 [lysosomal membrane]
   The Ragulator complex on the lysosomal surface binds Rag heterodimers which in turn bind mTORC1 (Sancak et al. 2010).
13. Activated Akt1 phosphorylates AKT1S1 (PRAS40): ATP [cytosol] + mTORC1:RHEB:GTP:AKT1S1 [lysosomal membrane] => ADP [cytosol] + mTORC1:RHEB:GTP:p-T246-AKT1S1 [lysosomal membrane]
   catalyst: p-T308,S473-AKT1 [plasma membrane]
   EC 2.7.11
   AKT1 phosphorylates AKT1S1 (PRAS40, Proline Rich Akt Substrate 40 kDa) at Thr-246. AKT1S1 is an inhibitory accessory protein of mTORC1. Phosphorylation of AKT1S1 by AKT releases the inhibition of mTORC1.
14. GTP loading by Rheb: GTP [cytosol] + RHEB:GDP [lysosomal membrane] => GDP [cytosol] + RHEB:GTP [lysosomal membrane]
   Rheb is a GTP binding protein that exhibits GTPase activity. GDP is exchanged for GTP in the [Rheb:GDP] complex to form [Rheb:GTP], which binds and activates the mTORC1 complex. The GDP-bound form of Rheb also binds mTORC1 but does not lead to activation. This exchange may be catalysed by an as yet unidentified guanine exchange factor (GEF); the intrinsic exchange activity of Rheb may be sufficient in the absence of a GEF.
15. AMPK is dephosphorylated: H2O [cytosol] + p-AMPK heterotrimer [cytosol] => Pi [cytosol] + AMPK heterotrimer [cytosol]
   catalyst: PPM1A [cytosol]
   Normally under low AMP:ATP conditions, the active AMPK is dephosphorylated (possibly by PP2C), and thus inactivated.
16. AMPK phosphorylates Raptor in the mTORC1 complex: Active mTORC1 complex [lysosomal membrane] + 2 ATP [cytosol] => 2 ADP [cytosol] + mTORC1 with p-S722,S792-RPTOR:Ragulator:Rag:GNP:RHEB:GTP [lysosomal membrane]
   catalyst: p-AMPK heterotrimer:AMP [cytosol]
   EC 2.7.11.11
   Activated AMPK (phosphorylated on Thr172 or Thr174 and AMP bound) phosphorylates RPTOR (Raptor) on Ser722 and Ser792. These phosphorylations are required for inhibition of mTORC1 activity in response to energy stress (Gwinn et al. 2008).
17. Activation of cytosolic AMPK by phosphorylation: ATP [cytosol] + AMPK heterotrimer [cytosol] => ADP [cytosol] + p-AMPK heterotrimer [cytosol]
   catalyst: LKB1:STRAD:MO25 [cytosol]
   stimulator: AMP [cytosol]
   EC 2.7.11
   The AMP-activated protein kinase (AMPK) is a highly conserved heterotrimeric kinase complex composed of a catalytic (alpha) subunit and two regulatory (beta and gamma) subunits. AMPK is activated under conditions of energy stress, when intracellular ATP levels decline and intracellular AMP increases, such as during nutrient deprivation or hypoxia (Hardie 2007). Upon energy stress, AMP directly binds to tandem repeats of cystathionine-beta-synthase (CBS) domains in the AMPK gamma subunit. Binding of AMP is thought to prevent dephosphorylation of the critical activation loop threonine in the alpha subunit (Hardie 2007). The phosphorylation of the activation loop threonine is absolutely required for AMPK activation. Biochemical and genetic analyses in worms, flies, and mice have revealed that
18. RHEB in mTORC1:RHEB:GTP hydrolyses GTP: Active mTORC1 complex [lysosomal membrane] => Pi [cytosol] + mTORC1:Ragulator:Rag:GNP:RHEB:GDP [lysosomal membrane]
   catalyst: Active mTORC1 complex [lysosomal membrane]
   stimulator: TSC1:p-S1387-TSC2 [plasma membrane]
   EC 3.6.5.1
   TSC2 (in the TSC complex) functions as a GTPase-activating protein and stimulates the intrinsic GTPase activity of the small G-protein Rheb. This results in the conversion of Rheb:GTP to Rheb:GDP. GDP-bound Rheb is unable to activate mTOR (Inoki et al. 2003, Tee et al. 2003). It is not demonstrated that RHEB hydrolyzes GTP when present in the mTORC1 complex; given the low affinity of RHEB for mTOR, it may dissociate from the mTORC1 complex before TSC2 stimulates hydrolysis of GTP; TSC2 may not have access to critical residues of RHEB when present inside mTORC1.
19. Phosphorylated AMPK binds AMP: p-AMPK heterotrimer [cytosol] + AMP [cytosol] => p-AMPK heterotrimer:AMP [cytosol]
   If AMP:ATP ratio rises, AMP (instead of ATP) is bound by the AMPK-gamma subunit, which inhibits the dephosphorylation of the AMPK-alpha subunit resulting in activation of AMPK. It is not clear, as of yet, whether AMP binds to unphosphorylated AMPK.
20. p-AMPK phosphorylates TSC1:TSC2: ATP [cytosol] + TSC1:TSC2 [cytosol] => ADP [cytosol] + TSC1:p-S1387-TSC2 [plasma membrane]
   catalyst: p-AMPK heterotrimer:AMP [cytosol]
   EC 2.7.11.11
   Activated AMPK (phosphorylated on the alpha subunit and with AMP bound) phosphorylates TSC2 (also known as tuberin) on Ser-1387, thereby activating the GTPase activating protein (GAP) activity of the Tuberous Sclerosis Complex (TSC). The TSC tumor suppressor is a critical upstream inhibitor of the mTORC1 complex. TSC is a GTPase-activating protein that stimulates the intrinsic GTPase activity of the small G-protein Rheb. This inactivates Rheb by stimulating its GTPase activity. The GDP-bound form of Rheb looses the ability to activate the kinase activity of the mTORC1 complex (Sancak et al. 2007). Loss of TSC1 or TSC2 leads to hyperactivation of mTORC1. Phosphorylation of TSC1 and TSC2 serves as an integration point for a wide variety of environmental signals that regulate mTORC1 (Sabatini
21. LKB1 forms a trimeric complex with STRAD and MO25: STK11 [cytosol] + MO25 [cytosol] + STRAD [cytosol] => LKB1:STRAD:MO25 [cytosol]
   Upon complex formation with STRAD and MO25, LKB1 (also known as serine/threonine kinase 11, STK11) is mostly cytosolic. LKB1 attains 20x activity towards the substrates belonging to the subfamily of AMPK-like kinases (5'AMP-activated protein kinases).
22. mTORC1 phosphorylates AKT1S1: mTORC1:p-T246-AKT1S1:YWHAB [lysosomal membrane] + ATP [cytosol] => ADP [cytosol] + mTORC1:RHEB:GTP:p-S183,T246-AKT1S1:YWHAB [lysosomal membrane]
   catalyst: mTORC1:p-T246-AKT1S1:YWHAB [lysosomal membrane]
   EC 2.7.11
   AKT1S1 (PRAS40) is phosphorylated by AKT at Thr246, which leads to the binding of YWHAB (14-3-3 beta) (Zhang et al. 2002, Kovacina et al. 2003. AKT1S1 is phosphorylated at Ser183 by mTORC1 (Oshiro et al. 2007); mutation of Ser183 decreases the affinity of AKT1S1 with YWHAB. As AKT1S1 suppresses mTORC1 phosphorylation of S6K1 and 4E-BP1 (Oshiro et al. 2007), binding of YWHAB is proposed to relieve this inhibition (Wang et al. 2012).
23. Phosphorylated AKT1S1:mTORC1 binds YWHAB: mTORC1:RHEB:GTP:p-T246-AKT1S1 [lysosomal membrane] + YWHAB [cytosol] => mTORC1:p-T246-AKT1S1:YWHAB [lysosomal membrane]
   AKT1S1 (PRAS40) phosphorylation by AKT at Thr246, or at Ser183 by mTORC1, leads to the binding of YWHAB (14-3-3 beta) (Zhang et al. 2002, Kovacina et al. 2003, Oshiro et al. 2007). As AKT1S1 suppresses mTORC1 phosphorylation of physiological substrates S6K1 and 4E-BP1 (Oshiro et al. 2007) binding of YWHAB is proposed to relieve this inhibition (Wang et al. 2012).
24. Formation of active mTORC1 complex: RHEB:GTP [lysosomal membrane] + mTORC1:Ragulator:RagA,B:GTP:RagC,D:GDP:SLC38A9 [lysosomal membrane] => Active mTORC1 complex [lysosomal membrane]
   mTOR forms a functional protein complex with at least two proteins: RPTOR (Raptor, Regulated Associated Protein of mTOR) and MLST8. This complex is called mammalian TOR complex 1 (mTORC1). RPTOR serves as a scaffolding protein to bridge the interaction between mTOR and its substrates, defining the substrate specificity of mTORC1 (Dunlop et al. 2008). MLST8 enhances the association of mTOR with RPTOR. The complex is activated by association with RHEB, a small guanosine triphosphate (GTP)–binding protein that potently activates the protein kinase activity of mTORC1 in vivo (Long et al. 2005, Sarbassov et al. 2005) and in vitro (Sancak et al. 2007). Rheb interacts with and activates mTORC1 (reviewed in Laplante and Sabatini 2009, Wang and Proud 2011) and is necessary for the activation of mTO
25. Rag dimer formation: RRAGA, RRAGB:GTP [cytosol] + RRAGC,RRAGD:GDP [cytosol] => RagA,B:GTP:RagC,D:GDP [cytosol]
   Rag proteins are Ras-family GTP-binding proteins. Amino acid nutrient signaling is mediated by the Rag family (Kim and Guan 2009). Mammals express four Rag proteins (RRAGA-D) that form heterodimers. RRAGA (RagA) and RRAGB (RagB) can both form a heterodimer with one of RRAGC (RagC) or RRAGD (RagD), which are functionally redundant (Hirose et al. 1998, Sancak et al. 2008, Schurmann et al. 1995, Sekiguchi et al., 2001). Rag heterodimers containing GTP-bound RagB interact with mTORC1, and amino acids induce the mTORC1-Rag interaction by promoting the loading of RagB with GTP, which enables it to directly interact with the raptor component of mTORC1. RagB mutated to constitutively bind GTP immunoprecipitated raptor and mTOR more strongly than complexes containing wild-type RagB or RagB:GDP. The
26. AKT1S1 (PRAS40) binds mTORC1: Active mTORC1 complex [lysosomal membrane] + AKT1S1 [cytosol] => mTORC1:RHEB:GTP:AKT1S1 [lysosomal membrane]
   AKT1S1 (PRAS40, proline-rich Akt/PKB substrate 40 kDa) is an mTORC1 accessory protein that binds the mTOR kinase domain. The interaction with mTOR is induced under conditions that inhibit mTOR signalling, such as nutrient or serum deprivation or mitochondrial metabolic inhibition. AKT1S1 binding suppresses mTORC1 phosphorylation of S6K1 and 4E-BP1 (Sancak et al. 2007, Vander Haar et al. 2008, Oshiro et al. 2007) and suppresses constitutive activation of mTOR in cells lacking TSC2. AKT1S1 silencing inactivates insulin-receptor substrate-1 (IRS-1) and Akt, and uncouples the response of mTOR to Akt signals. Furthermore, AKT1S1 phosphorylation by Akt and association with 14-3-3, a cytosolic anchor protein, are crucial for insulin to stimulate mTOR (Sancak et al. 2007, Vander Haar et al. 2008).
27. SLC38A9 transports L-Arg from lysosomal lumen to cytosol: L-Arg [lysosomal lumen] => L-Arg [cytosol]
   catalyst: Ragulator:RagA,B:GTP:RagC,D:GDP:SLC38A9 [lysosomal membrane]
   The sodium-coupled neutral amino acid transporter 9 (SLC38A9 aka URLC11) is a lysosomal membrane protein mediating the transport of amino acids, especially L-arginine (Wang et al. 2015). It is proposed SLC38A9 acts as an amino acid sensor of the Ragulator and Rag GTPases complexes which are involved in the activation of mTORC1. The serine/threonine kinase mTORC1 regulates cellular homeostasis in response to many stimuli, such as nutrient status (for example via the transport of amino acids by SLC38A9) and energy level. SLC38A9 has been established to be an integral part of the Ragulator:Rag GTPase complex (Rebsamen et al. 2015, Wang et al. 2015, Jung et al. 2015).
28. Phosphorylation of TSC2 by PKB: TSC2 [cytosol] + 3 ATP [cytosol] => p-S939,S1130,T1462-TSC2 [cytosol] + 3 ADP [cytosol]
   catalyst: p-T309,S474-AKT2:PIP3 [plasma membrane]
   EC 2.7.11
   PKB phosphorylates TSC2 decreasing its activity and disrupting TSC1:TSC2 heterodimer formation (Hay and Sonenberg 2004) which induces ubiquination of the free TSC2 (Inoki et al. 2002).
29. Phosphorylation of complexed TSC2 by PKB: 3 ATP [cytosol] + TSC1:TSC2 [cytosol] => TSC1:Inhibited TSC2-1-P [cytosol] + 3 ADP [cytosol]
   catalyst: p-T309,S474-AKT2:PIP3 [plasma membrane]
   EC 2.7.11
   Phosphorylation of TSC2 by PKB disrupts TSC1:TSC2 heterodimer formation (Hay and Sonenberg 2004) inducing ubiquination and degradation of both TSC1 and TSC2 through the proteosome pathway (Inoki et al. 2002, Dan et al. 2002, Proud 2002). Degradation of TSC2 is not always seen; dissociation of TSC2 from the lysosomal membrane has been suggested as an alternative mechanism (Menon et al. 2014).